Valine, leucine and isoleucine degradation
Source: KEGG, through Pathway Commons. Organism: Homo sapiens.
Linked maps: Citrate cycle (TCA cycle); Propanoate metabolism; Pyrimidine metabolism; Valine, leucine and isoleucine biosynthesis
Genes (33): ABAT, ACAD8, ACADL, ACADM, ACADS, ACADSB, ACOX1, ACOX3, ALDH3A2, ALDH6A1, AOX1, BCAT2, BCKDHA, BCKDHB, DLD, DLST, ECHS1, EHHADH, HADH, HIBADH, HIBCH, HSD17B10, IL4I1, IVD, MCCC2, MCEE, MECR, MMUT, OGDH, OGDHL, OXCT2, PCCA, TUBA8
Small molecules (43): (R)-methylmalonyl-CoA; (S)-3-Hydroxy-2-methyl-butanoyl-CoA; (S)-3-Hydroxy-2-methyl-propanoic acid; (S)-3-hydroxyisobutyryl-CoA; (S)-3-methyl-2-oxovaleric acid; (S)-methylmalonaldehydic acid; (S)-methylmalonyl-CoA; 2-Methyl-1-hydroxybutyl-ThPP; 2-methyl-1-hydroxypropylthiamine diphosphate; 2-methylacetoacetyl-CoA; 2-oxoglutaric acid; 3-Methyl-1-hydroxybutyl-ThPP; 3-hydroxyisovaleryl-CoA; 3-methyl-2-oxobutanoic acid; 3-methylbut-2-enoyl-CoA; 4-methyl-2-oxopentanoic acid; Enzyme N6-(dihydrolipoyl)lysine; Enzyme N6-(lipoyl)lysine; FAD; L-3-Amino-isobutyrate; L-glutamic acid; L-isoleucine; L-leucine; Methyl-malonic acid; [Dihydrolipoyllysine-residue (2-methylpropanoyl)transferase] S-(2-methylbutanoyl)dihydrolipoyllysine; [Dihydrolipoyllysine-residue (2-methylpropanoyl)transferase] S-(2-methylpropanoyl)dihydrolipoyllysine; [Dihydrolipoyllysine-residue (2-methylpropanoyl)transferase] S-(3-methylbutanoyl)dihydrolipoyllysine; acceptor; acetoacetic acid; acetoacetyl-CoA; ammonia; coenzyme A; hydrogen donor; hydrogen peroxide; hydrogencarbonate; isobutyryl-CoA; isovaleryl-CoA; methacrylyl-CoA; propionyl-CoA; succinic acid; succinyl-CoA; thiamine(1+) diphosphate; trans-3-methylglutaconyl-CoA
The pairs below are inferred automatically from reactions and complexes. Any citations are for those, not for the pair itself.

Network:
ABAT catalyses a step that precedes the step catalysed by ALDH3A2, AOX1, EHHADH, HADH, HSD17B10, IL4I1, OGDHL, TUBA8; ALDH6A1 [PMID 1527093, 6418146, 10947204, 11238307, 15304357]; BCAT2 [PMID 6933702, 7721088, 9165094, 10407778, 11170829, 15304357]; DLD, DLST, OGDH [PMID 1542694, 7721088, 10407778, 15304357]; HIBADH [PMID 7527207].
ACAD8 catalyses a step that precedes the step catalysed by ECHS1 [PMID 2565344, 3035565, 7558027, 7698750, 8276399, 8824301 and 8 more].
ACADL catalyses a step that precedes the step catalysed by ACADM [PMID 1047780, 1730577, 1912723, 2565344, 3035565, 7318031 and 15 more]; ACOX1 [PMID 1047780, 7775433, 8973539, 9469587, 9819701, 10407780 and 3 more]; ACOX3, MCCC2, MECR; ECHS1 [PMID 1047780, 1540149, 1730577, 1912723, 7318031, 7775433 and 13 more]; IVD [PMID 1047780, 8973539, 9214289, 9469587, 9819701, 10407780 and 2 more].
ACADM catalyses a step that precedes the step catalysed by ACADL [PMID 1047780, 8973539, 9469587, 9819701, 10407780, 11135616 and 1 more]; ACOX1 [PMID 1047780, 7775433, 8973539, 9469587, 9819701, 10407780 and 2 more]; ACOX3; ECHS1 [PMID 1047780, 2565344, 3035565, 3597357, 7558027, 7698750 and 19 more]; IVD [PMID 1047780, 8973539, 9214289, 9469587, 9819701, 10407780 and 1 more]; MCCC2 [PMID 7059658, 11013134]; MECR [PMID 3597357, 12654921, 13295225, 18479707]; PCCA [PMID 2565344, 3460076, 8188292].
ACADS catalyses a step that precedes the step catalysed by ACADL, ACOX3, IVD, MECR; ACADM [PMID 2565344, 3035565, 7698750, 8276399, 12359132, 12359260 and 3 more]; ACOX1 [PMID 7775433, 10407780]; ECHS1 [PMID 2565344, 3035565, 3597357, 7558027, 7698750, 8276399 and 9 more].
ACADSB catalyses a step that precedes the step catalysed by ACADL, ACOX1 [PMID 1047780, 8973539, 9469587, 9819701, 10407780, 11135616 and 1 more]; ACADM [PMID 1047780, 1730577, 1912723, 2565344, 3035565, 7318031 and 14 more]; ACOX3, MECR; ECHS1 [PMID 1047780, 1730577, 1912723, 1988037, 2112956, 2565344 and 21 more]; IVD [PMID 1047780, 8973539, 9214289, 9469587, 9819701, 10407780 and 1 more].
ACOX1 catalyses a step that precedes the step catalysed by ACADM [PMID 1047780, 1730577, 1912723, 2565344, 3035565, 7318031 and 15 more]; ECHS1 [PMID 1047780, 1121275, 1730577, 1912723, 7318031, 7649996 and 16 more]; IVD [PMID 1047780, 8973539, 9214289, 10407780, 11135616, 11356167]; MCCC2.
ACOX3 catalyses a step that precedes the step catalysed by ACADL, ACADM, IVD, MCCC2, MECR; ACOX1 [PMID 1047780, 8973539, 10407780, 11135616, 11356167]; ECHS1 [PMID 1121275].
ALDH3A2 catalyses a step that precedes the step catalysed by ABAT, BCAT2.
ALDH6A1 catalyses a step that precedes the step catalysed by ACADM [PMID 1527093, 2565344, 3035565, 7698750, 8276399, 10947204 and 3 more]; PCCA [PMID 1527093, 3460076, 6765947, 8188292, 8434582, 10947204 and 2 more].
AOX1 catalyses a step that precedes the step catalysed by BCAT2, IL4I1.
BCAT2 catalyses a step that precedes the step catalysed by ABAT [PMID 6933702, 7721088, 9165094, 10407778, 11170829, 15304357]; AOX1, IL4I1, OGDHL; BCKDHA, BCKDHB [PMID 1429740, 2188967, 2365818, 2914958, 6933702, 7918575 and 8 more]; DLD [PMID 1429740, 1542694, 2188967, 2365818, 2914958, 6933702 and 9 more]; DLST, OGDH [PMID 1542694, 6933702, 9165094].
BCKDHA catalyses a step that precedes the step catalysed by BCAT2, DLD, DLST, IL4I1, OGDH, OGDHL.
BCKDHB catalyses a step that precedes the step catalysed by BCAT2, IL4I1; DLD [PMID 1542694, 2699399, 9665099, 12372595, 15355973, 16436377]; DLST [PMID 1542694, 2699399, 9665099]; OGDHL [PMID 3298976, 4074362]; OGDH [PMID 1542694, 2699399, 3298976, 4074362, 9665099].
DLD catalyses a step that precedes the step catalysed by ABAT, ALDH6A1, BCAT2, BCKDHA, DLST, OGDH, OGDHL; BCKDHB [PMID 1429740, 2699399, 2914958, 9665099, 15355973]; OXCT2 [PMID 1542694, 8076640, 8751852, 10964512, 11756565, 30929736 and 1 more].
DLST catalyses a step that precedes the step catalysed by ABAT, ALDH6A1, BCAT2, BCKDHA, BCKDHB, DLD, OGDH, OGDHL; OXCT2 [PMID 1542694, 8076640, 8751852, 10964512, 11756565, 30929736 and 1 more].
ECHS1 catalyses a step that precedes the step catalysed by HIBCH [PMID 8824301, 13457352, 26251176]; MCCC2 [PMID 7059658, 8188708, 9073515, 11580916].
EHHADH catalyses a step that precedes the step catalysed by ABAT, ALDH3A2, ALDH6A1, AOX1, OXCT2.
HADH catalyses a step that precedes the step catalysed by ABAT, ALDH6A1, AOX1; ALDH3A2 [PMID 12654921, 20195903, 20490924]; OXCT2 [PMID 10964512, 11756565, 17143551, 17143552].
HIBADH catalyses a step that precedes the step catalysed by ABAT [PMID 7527207, 16466957]; ALDH3A2, AOX1; ALDH6A1 [PMID 1527093, 7527207, 10947204, 13416257, 16466957].
HIBCH catalyses a step that precedes the step catalysed by ALDH6A1 [PMID 1527093, 8824301, 10947204, 13457352]; DLD [PMID 2188967, 2365818, 3174635, 3718468, 7918575, 8076640 and 12 more]; DLST [PMID 2188967, 8076640, 8824301, 9727038, 11752427, 15946682 and 2 more]; EHHADH, HADH, HSD17B10, OGDHL, TUBA8; HIBADH [PMID 8824301, 13416257, 13457352, 16466957]; OGDH [PMID 8076640, 8824301, 30929736, 33684457].
HSD17B10 catalyses a step that precedes the step catalysed by ABAT, ALDH3A2, ALDH6A1, AOX1; OXCT2 [PMID 10964512, 11756565, 17143551, 17143552].
IL4I1 catalyses a step that precedes the step catalysed by ABAT, AOX1, BCAT2, BCKDHA, BCKDHB, DLD.
IVD catalyses a step that precedes the step catalysed by ECHS1; MCCC2 [PMID 3597357, 6928646, 7356336, 7640268, 9214289, 11170888 and 3 more].
MCEE catalyses a step that precedes the step catalysed by MMUT [PMID 1346616, 1670635, 1970180, 1977311, 2567699, 7909321 and 13 more].
MECR catalyses a step that precedes the step catalysed by ACADM, IVD, MCCC2; ECHS1 [PMID 4452359, 6137188, 7567999, 7834997, 8962082, 11750882].
MMUT catalyses a step that precedes the step catalysed by DLD, DLST, OGDH, OGDHL; OXCT2 [PMID 1346616, 2567699, 8751852, 8990001, 10964512, 11756565 and 6 more].
OGDH catalyses a step that precedes the step catalysed by ABAT, ALDH6A1, BCAT2, BCKDHA, DLD, DLST; BCKDHB [PMID 3298976, 4074362]; OXCT2 [PMID 1542694, 8076640, 8751852, 10964512, 11756565, 30929736 and 1 more].
OGDHL catalyses a step that precedes the step catalysed by ABAT, ALDH6A1, BCAT2, BCKDHA, DLD, DLST, OXCT2; BCKDHB [PMID 3298976, 4074362].
OXCT2 catalyses a step that precedes the step catalysed by DLD, DLST, EHHADH, OGDH, OGDHL, TUBA8; HADH, HSD17B10 [PMID 10964512, 11756565, 17143551, 17143552].
PCCA catalyses a step that precedes the step catalysed by MCEE [PMID 3460076, 6765947, 8188292, 8434582, 11481338, 13752080 and 2 more].
TUBA8 catalyses a step that precedes the step catalysed by ABAT, OXCT2; ALDH3A2 [PMID 7775433, 11356164, 12654921]; ALDH6A1 [PMID 1527093, 6418146, 8188708, 10947204, 11580916]; AOX1 [PMID 4452359, 6137188, 7567999, 7834997, 8962082, 11750882].
Each of (S)-3-Hydroxy-2-methyl-butanoyl-CoA, 2-methylacetoacetyl-CoA is consumed under control of EHHADH, HADH, HSD17B10, TUBA8.
(S)-3-methyl-2-oxovaleric acid is consumed under control of BCAT2, BCKDHA, BCKDHB, IL4I1.
L-3-Amino-isobutyrate is consumed under control of ABAT.
(S)-3-Hydroxy-2-methyl-propanoic acid is consumed under control of EHHADH, HADH, HIBADH, HSD17B10, TUBA8.
Each of acceptor, isobutyryl-CoA is consumed under control of ACAD8, ACADM, ACADS, ACADSB.
acetoacetic acid is consumed under control of OXCT2 [PMID 8751852, 11756565].
Each of acetoacetyl-CoA, succinyl-CoA, succinic acid is consumed under control of OXCT2.
coenzyme A is consumed under control of ALDH6A1.
(R)-methylmalonyl-CoA is consumed under control of MMUT [PMID 1670635, 1970180, 1977311, 2567699, 7909321, 8990001 and 10 more].
(S)-methylmalonyl-CoA is consumed under control of MCEE [PMID 11481338, 13934211].
3-methylbut-2-enoyl-CoA is consumed under control of ECHS1, MCCC2.
isovaleryl-CoA is consumed under control of ACADL, ACADM, ACOX1, ACOX3, IVD, MECR.
propionyl-CoA is consumed under control of PCCA [PMID 6765947, 13752080, 16023992].
L-leucine is consumed under control of BCAT2 [PMID 6933702, 9165094].
Each of L-glutamic acid, 2-oxoglutaric acid is consumed under control of ABAT, BCAT2.
Each of ammonia, hydrogen peroxide is consumed under control of BCAT2, IL4I1.
FAD is consumed under control of ACADL [PMID 1047780, 8973539, 9469587, 9819701, 10407780, 11135616 and 1 more]; ACADM [PMID 1047780, 1730577, 1912723, 2565344, 3035565, 7318031 and 14 more]; ACOX1, ACOX3 [PMID 1047780, 8973539, 10407780, 11135616, 11356167]; IVD [PMID 9214289]; MECR.
Each of 3-methyl-2-oxobutanoic acid, 2-methyl-1-hydroxypropylthiamine diphosphate, 3-Methyl-1-hydroxybutyl-ThPP, 2-Methyl-1-hydroxybutyl-ThPP, thiamine(1+) diphosphate is consumed under control of BCKDHA, BCKDHB.
L-isoleucine is consumed under control of BCAT2 [PMID 6933702, 9165094]; IL4I1.
hydrogencarbonate is consumed under control of MCCC2 [PMID 7059658, 7356336, 11170888, 11181649, 11406611, 16023992]; PCCA [PMID 3460076, 8188292, 8434582].
methacrylyl-CoA is consumed under control of ECHS1 [PMID 9073515, 26251176].
(S)-methylmalonaldehydic acid is consumed under control of ABAT, ALDH3A2, ALDH6A1, AOX1, EHHADH, HADH, HIBADH, HSD17B10, TUBA8.
(S)-3-hydroxyisobutyryl-CoA is consumed under control of HIBCH [PMID 8824301].
3-hydroxyisovaleryl-CoA is consumed under control of ECHS1.
4-methyl-2-oxopentanoic acid is consumed under control of BCAT2, BCKDHA, BCKDHB.
Enzyme N6-(lipoyl)lysine is consumed under control of BCKDHA, BCKDHB, DLD, DLST, OGDH, OGDHL.
Enzyme N6-(dihydrolipoyl)lysine is consumed under control of DLD, DLST, OGDH, OGDHL.
(S)-3-Hydroxy-2-methyl-butanoyl-CoA is used to produce 2-methylacetoacetyl-CoA.
(S)-3-methyl-2-oxovaleric acid is used to produce 2-Methyl-1-hydroxybutyl-ThPP, L-isoleucine.
L-3-Amino-isobutyrate is used to produce (S)-methylmalonaldehydic acid, L-glutamic acid.
(S)-3-Hydroxy-2-methyl-propanoic acid is used to produce (S)-methylmalonaldehydic acid.
acceptor is used to produce hydrogen donor [PMID 423207, 1976062, 8301571, 14004224, 14257634, 15734728]; methacrylyl-CoA.
Each of acetoacetic acid, succinyl-CoA is used to produce acetoacetyl-CoA, succinic acid.
Each of acetoacetyl-CoA, succinic acid is used to produce acetoacetic acid, succinyl-CoA.
coenzyme A is used to produce propionyl-CoA.
(R)-methylmalonyl-CoA is used to produce succinyl-CoA.
(S)-methylmalonyl-CoA is used to produce (R)-methylmalonyl-CoA [PMID 11481338, 13934211].
2-methylacetoacetyl-CoA is used to produce (S)-3-Hydroxy-2-methyl-butanoyl-CoA.
isobutyryl-CoA is used to produce hydrogen donor, methacrylyl-CoA.
3-methylbut-2-enoyl-CoA is used to produce 3-hydroxyisovaleryl-CoA, trans-3-methylglutaconyl-CoA.
Each of isovaleryl-CoA, FAD, 3-hydroxyisovaleryl-CoA is used to produce 3-methylbut-2-enoyl-CoA.
propionyl-CoA is used to produce (S)-methylmalonyl-CoA [PMID 6765947, 13752080, 16023992].
L-leucine is used to produce 4-methyl-2-oxopentanoic acid, L-glutamic acid.
L-glutamic acid is used to produce 2-oxoglutaric acid, L-3-Amino-isobutyrate, L-leucine.
Each of ammonia, hydrogen peroxide is used to produce L-isoleucine.
3-methyl-2-oxobutanoic acid is used to produce 2-methyl-1-hydroxypropylthiamine diphosphate.
L-isoleucine is used to produce (S)-3-methyl-2-oxovaleric acid, ammonia, hydrogen peroxide.
hydrogencarbonate is used to produce (S)-methylmalonyl-CoA; trans-3-methylglutaconyl-CoA [PMID 7356336, 11181649, 11406611, 16023992].
methacrylyl-CoA is used to produce (S)-3-hydroxyisobutyryl-CoA [PMID 9073515, 26251176].
(S)-methylmalonaldehydic acid is used to produce (S)-3-Hydroxy-2-methyl-propanoic acid, 2-oxoglutaric acid, L-3-Amino-isobutyrate, Methyl-malonic acid, hydrogen peroxide, propionyl-CoA.
(S)-3-hydroxyisobutyryl-CoA is used to produce (S)-3-Hydroxy-2-methyl-propanoic acid, coenzyme A.
2-oxoglutaric acid is used to produce (S)-methylmalonaldehydic acid, 4-methyl-2-oxopentanoic acid, L-glutamic acid.
4-methyl-2-oxopentanoic acid is used to produce 2-oxoglutaric acid, 3-Methyl-1-hydroxybutyl-ThPP, L-leucine.
2-methyl-1-hydroxypropylthiamine diphosphate is used to produce [Dihydrolipoyllysine-residue (2-methylpropanoyl)transferase] S-(2-methylpropanoyl)dihydrolipoyllysine, thiamine(1+) diphosphate.
Enzyme N6-(lipoyl)lysine is used to produce Enzyme N6-(dihydrolipoyl)lysine, [Dihydrolipoyllysine-residue (2-methylpropanoyl)transferase] S-(2-methylbutanoyl)dihydrolipoyllysine, [Dihydrolipoyllysine-residue (2-methylpropanoyl)transferase] S-(2-methylpropanoyl)dihydrolipoyllysine, [Dihydrolipoyllysine-residue (2-methylpropanoyl)transferase] S-(3-methylbutanoyl)dihydrolipoyllysine, thiamine(1+) diphosphate.
Enzyme N6-(dihydrolipoyl)lysine is used to produce Enzyme N6-(lipoyl)lysine.
3-Methyl-1-hydroxybutyl-ThPP is used to produce [Dihydrolipoyllysine-residue (2-methylpropanoyl)transferase] S-(3-methylbutanoyl)dihydrolipoyllysine, thiamine(1+) diphosphate.
2-Methyl-1-hydroxybutyl-ThPP is used to produce [Dihydrolipoyllysine-residue (2-methylpropanoyl)transferase] S-(2-methylbutanoyl)dihydrolipoyllysine, thiamine(1+) diphosphate.
thiamine(1+) diphosphate is used to produce 2-Methyl-1-hydroxybutyl-ThPP, 2-methyl-1-hydroxypropylthiamine diphosphate, 3-Methyl-1-hydroxybutyl-ThPP.
ABAT controls production of (S)-methylmalonaldehydic acid, 2-oxoglutaric acid, L-3-Amino-isobutyrate, L-glutamic acid.
ACAD8 controls production of hydrogen donor; methacrylyl-CoA [PMID 9889013, 11013134, 12359132, 14752098].
Each of ACADL, ACOX1, ACOX3, IVD, MECR controls production of 3-methylbut-2-enoyl-CoA.
ACADM controls production of 3-methylbut-2-enoyl-CoA, hydrogen donor; methacrylyl-CoA [PMID 11013134].
Each of ACADS, ACADSB controls production of hydrogen donor, methacrylyl-CoA.
ALDH3A2 controls production of Methyl-malonic acid.
ALDH6A1 controls production of propionyl-CoA [PMID 1527093, 10947204].
AOX1 controls production of Methyl-malonic acid; hydrogen peroxide [PMID 43154, 6380540, 11050152, 11306106, 14709625, 22279051].
BCAT2 controls production of (S)-3-methyl-2-oxovaleric acid, 2-oxoglutaric acid, 4-methyl-2-oxopentanoic acid, L-glutamic acid, ammonia, hydrogen peroxide; L-isoleucine, L-leucine [PMID 6933702, 9165094].
Each of BCKDHA, BCKDHB controls production of 2-Methyl-1-hydroxybutyl-ThPP, 2-methyl-1-hydroxypropylthiamine diphosphate, 3-Methyl-1-hydroxybutyl-ThPP, [Dihydrolipoyllysine-residue (2-methylpropanoyl)transferase] S-(2-methylbutanoyl)dihydrolipoyllysine, [Dihydrolipoyllysine-residue (2-methylpropanoyl)transferase] S-(2-methylpropanoyl)dihydrolipoyllysine, [Dihydrolipoyllysine-residue (2-methylpropanoyl)transferase] S-(3-methylbutanoyl)dihydrolipoyllysine, thiamine(1+) diphosphate.
Each of DLD, DLST, OGDH, OGDHL controls production of Enzyme N6-(dihydrolipoyl)lysine, Enzyme N6-(lipoyl)lysine.
ECHS1 controls production of 3-hydroxyisovaleryl-CoA, 3-methylbut-2-enoyl-CoA; (S)-3-hydroxyisobutyryl-CoA [PMID 9073515, 26251176].
Each of EHHADH, HADH, TUBA8 controls production of (S)-3-Hydroxy-2-methyl-butanoyl-CoA, (S)-3-Hydroxy-2-methyl-propanoic acid, (S)-methylmalonaldehydic acid, 2-methylacetoacetyl-CoA.
HIBADH controls production of (S)-3-Hydroxy-2-methyl-propanoic acid, (S)-methylmalonaldehydic acid.
HIBCH controls production of (S)-3-Hydroxy-2-methyl-propanoic acid, coenzyme A.
HSD17B10 controls production of (S)-3-Hydroxy-2-methyl-butanoyl-CoA, (S)-3-Hydroxy-2-methyl-propanoic acid, (S)-methylmalonaldehydic acid; 2-methylacetoacetyl-CoA [PMID 12696021, 15342248].
IL4I1 controls production of (S)-3-methyl-2-oxovaleric acid, L-isoleucine; ammonia, hydrogen peroxide [PMID 17356132].
MCCC2 controls production of trans-3-methylglutaconyl-CoA [PMID 7356336, 11170888, 11181649, 11406611, 16023992].
MCEE controls production of (R)-methylmalonyl-CoA [PMID 11481338, 13934211].
MMUT controls production of succinyl-CoA.
OXCT2 controls production of acetoacetic acid, acetoacetyl-CoA, succinic acid, succinyl-CoA.
PCCA controls production of (S)-methylmalonyl-CoA [PMID 6765947, 13752080, 16023992].
(S)-3-methyl-2-oxovaleric acid reacts with ammonia, hydrogen peroxide, thiamine(1+) diphosphate.
Each of L-3-Amino-isobutyrate, L-leucine reacts with 2-oxoglutaric acid.
acceptor reacts with isobutyryl-CoA.
acetoacetic acid reacts with succinyl-CoA.
acetoacetyl-CoA reacts with succinic acid.
coenzyme A reacts with (S)-methylmalonaldehydic acid.
Each of 3-methylbut-2-enoyl-CoA, propionyl-CoA reacts with hydrogencarbonate.
isovaleryl-CoA reacts with FAD.
L-glutamic acid reacts with (S)-methylmalonaldehydic acid, 4-methyl-2-oxopentanoic acid.
ammonia reacts with hydrogen peroxide.
Each of 3-methyl-2-oxobutanoic acid, 4-methyl-2-oxopentanoic acid reacts with thiamine(1+) diphosphate.
2-methyl-1-hydroxypropylthiamine diphosphate reacts with Enzyme N6-(lipoyl)lysine.
Enzyme N6-(lipoyl)lysine reacts with 2-Methyl-1-hydroxybutyl-ThPP, 3-Methyl-1-hydroxybutyl-ThPP.